U2SURP: pathway-derived functional interactions
Reactome functional interaction network. Organism: Homo sapiens.

- U2SURP acts on [catalysis, same complex, shared input] ACIN1, AQR, BCAS2, BUD13, BUD31, C9ORF78, CACTIN, CASC3, CCDC12, CDC5L, CRNKL1, CTNNBL1, CWC15, CWC22, CWC25, CWC27, CWF19L2, DDX41, DHX16, DHX35, DHX38, DHX8, EIF4A3, FAM32A, FAM50A, GCFC2, GPATCH1, GPKOW, HSPA8, ISY1, LENG1, MAGOH, MAGOHB, MFAP1, NKAP, NSRP1, PLRG1, PNN, PPIE, PPIG, PPIL1, PPIL2, PPIL3, PPIL4, PPWD1, PRCC, PRKRIP1, PRPF18, PRPF19, PRPF38A, RBM22, RBM8A, RBMX2, RNF113A, RNPS1, SAP18, SDE2, SLU7, SNIP1, SNW1, STEEP1, SYF2, TFIP11, UBL5, UPF3B, WBP4, WDR70, XAB2, YJU2, ZMAT2, ZNF830.
- U2SURP acts on and is acted on by [catalysis, same complex, shared input] DHX15, PQBP1, WBP11.
- U2SURP is acted on by [catalysis, same complex, shared input] DDX5, DHX9, FUS, GTF2F1, GTF2F2, HNRNPA1, HNRNPA2B1, HNRNPA3, HNRNPC, HNRNPD, HNRNPF, HNRNPH1, HNRNPH2, HNRNPK, HNRNPL, HNRNPM, HNRNPR, HNRNPU, HTATSF1, NCBP1, NCBP2, PCBP1, PCBP2, POLR2A, POLR2B, POLR2C, POLR2D, POLR2E, POLR2F, POLR2G, POLR2H, POLR2I, POLR2J, POLR2K, POLR2L, PRPF40A, PTBP1, RBM10, RBM25, RBM39, RBMX, SNRNP70, SNRPA, SNRPB, SNRPC, SNRPD1, SNRPD2, SNRPD3, SNRPE, SNRPF, SNRPG, SRRM2, SRRT, SRSF1, SRSF10, SRSF11, SRSF12, SRSF2, SRSF3, SRSF4, SRSF5, SRSF6, SRSF7, SRSF8, SRSF9, SUGP1, TRA2B, U2AF1, U2AF1L4, U2AF2, YBX1.
- U2SURP is acted on by [catalysis, shared input] LUC7L3, RBM7, SF1.
- U2SURP is functionally linked, without direction, to [same complex, shared input] ALYREF, CCAR1, CDC40, DDX23, DDX39B, DNAJC8, EFTUD2, IK, LSM2, LSM3, LSM4, LSM5, LSM6, LSM7, LSM8, MTREX, PPIH, PPP1R8, PRP4K, PRPF3, PRPF31, PRPF4, PRPF6, PRPF8, RBM42, RBM5, SART1, SMU1, SNRNP200, SNRNP27, SNRNP40, SNU13, SRRM1, TCERG1, TXNL4A, USP39.
- U2SURP is functionally linked, without direction, to [same complex] CD2BP2, CHERP, CLP1, CPSF1, CPSF2, CPSF3, CPSF4, CPSF6, CPSF7, CSTF1, CSTF2, CSTF2T, CSTF3, DDX42, DDX46, ELAVL1, ELAVL2, FIP1L1, HNRNPA0, HNRNPUL1, NUDT21, PABPN1, PAPOLA, PCF11, PHF5A, PUF60, RBM17, SF3A1, SF3A2, SF3A3, SF3B1, SF3B2, SF3B3, SF3B4, SF3B5, SF3B6, SMNDC1, SNRPA1, SNRPB2, SNRPN, SYMPK, WDR33.